Kinetic measurements of one enzymatic reaction
Staphylococcus aureus: Other carbon-oxygen lyases (EC 4.2.99), vgb (P17978). Source: Vgb from Staphylococcus aureus inactivates streptogramin B antibiotics by an elimination mechanism not hydrolysis (PMID 11467949).
  - forward direction; cofactor Mg2+; rate law Michaelis-Menten; recombinant; pH 7.5; kcat/Km(Pristinamycin IA) 1.5e+05 M^-1 s^-1, kcat 2.9 ± 0.5 s^-1, Km(Pristinamycin IA) 1.9e-05 ± 3e-06 M, concentration(Mg2+) 0.001 M, concentration(unknown compound) 0.001 mg/ml

Reaction: Pristinamycin IA <-> linearized Pristinamycin IA (SABIO-RK)